Methoxsalen
organism not stated, Comparative Toxicogenomics Database, MeSH D008730

Methoxsalen results in decreased activity of protein:
- CYP2A13 (PMID 20795680)
- CYP2A6 (PMID 10828259)

Methoxsalen results in increased expression of mRNA:
- VDR (PMID 30419252)

Effects on cell and tissue processes:
- Methoxsalen inhibits the reaction [Halothane results in increased membrane lipid catabolic process], in Liver, Microsomes (PMID 11506127)
